bromochlorodifluoromethane
Homo sapiens, Comparative Toxicogenomics Database, MeSH C037990

Effects on cell and tissue processes:
- bromochlorodifluoromethane affects erythrocyte homeostasis, in Erythrocytes (PMID 17107857)
